A compound

Properties
- Formula: C15H10F6O2
- Exact mass: 336.0585
- Mol weight: 336.23

Name of this compound: 2,2-Bis(4-hydroxyphenyl)hexafluoropropane
KEGG compound C14350
Also called: Bisphenol AF

Cross-references
- CAS: 1478-61-1
- PubChem: 17395350
- ChEBI: 72754
- PDB-CCD: 0CZ[PDBj]
- NIKKAJI: J23.080D
